Source: MiMeDB, the Microbial Metabolites Database

## Reactions (main precursor => main product)
Glutathione => (1R)-Glutathionyl-(2R)-hydroxy-1,2-dihydronaphthalene; enzyme: Glutathione S-transferase GstA; found in 1 microbe, among them Escherichia coli; source PathBank
Glutathione => (1R)-Hydroxy-(2R)-glutathionyl-1,2-dihydronaphthalene; enzyme: Glutathione S-transferase GstA; found in 1 microbe, among them Escherichia coli; source PathBank
Glutathione => (1S)-Hydroxy-(2S)-glutathionyl-1,2-dihydronaphthalene; enzyme: Glutathione S-transferase GstA; found in 1 microbe, among them Escherichia coli; source PathBank
Glutathione => 1-Nitro-5-glutathionyl-6-hydroxy-5,6-dihydronaphthalene; enzyme: Glutathione S-transferase GstA; found in 1 microbe, among them Escherichia coli; source PathBank
Glutathione => 1-Nitro-5-hydroxy-6-glutathionyl-5,6-dihydronaphthalene; enzyme: Glutathione S-transferase GstA; found in 1 microbe, among them Escherichia coli; source PathBank
Glutathione => 1-Nitro-7-glutathionyl-8-hydroxy-7,8-dihydronaphthalene; enzyme: Glutathione S-transferase GstA; found in 1 microbe, among them Escherichia coli; source PathBank
Glutathione => 1-Nitro-7-hydroxy-8-glutathionyl-7,8-dihydronaphthalene; enzyme: Glutathione S-transferase GstA; found in 1 microbe, among them Escherichia coli; source PathBank
Glutathione => S-(Formylmethyl)glutathione; enzyme: Glutathione S-transferase GstA; found in 1 microbe, among them Escherichia coli; source PathBank
Glutathione => 2,3-Dihydro-2-S-glutathionyl-3-hydroxy bromobenzene; enzyme: Glutathione S-transferase GstA; found in 1 microbe, among them Escherichia coli; source PathBank
Glutathione => 2-(S-Glutathionyl)acetyl glutathione; enzyme: Glutathione S-transferase GstA; found in 1 microbe, among them Escherichia coli; source PathBank
Glutathione => 3,4-Dihydro-3-hydroxy-4-S-glutathionyl bromobenzene; enzyme: Glutathione S-transferase GstA; found in 1 microbe, among them Escherichia coli; source PathBank
Glutathione => 1-Amino-2-propanol; enzyme: Glutathione S-transferase GstA; found in 1 microbe, among them Escherichia coli; source PathBank

Reaction type: Conjugation of reduced glutathione